Organism: Homo sapiens

Receptors in cell-cell communication lists:
- FCGR2B (Low affinity immunoglobulin gamma Fc region receptor II-b): listed by Cellinker (via LIANA), ICELLNET (via LIANA), ICELLNET v2, LIANA consensus; Innate immune; PMID 10917521
- FCGR3B (Low affinity immunoglobulin gamma Fc region receptor III-B): listed by Cellinker (via LIANA), ICELLNET (via LIANA), ICELLNET v2, LIANA consensus; Innate immune; PMID 10917521

Ligand: IGHG1+IGLC1